Various types of N-glycan biosynthesis
KEGG reference pathway map00513
Class: Metabolism > Glycan biosynthesis and metabolism

N-glycosylation by oligosaccharyltransferase (module M00072)
1. (Glc)3 (GlcNAc)2 (Man)9 (PP-Dol)1 + Protein asparagine => Dolichyl diphosphate + (Glc)3 (GlcNAc)2 (Man)9 (Asn)1. Reaction R05976: Protein asparagine + G00008 <=> Dolichyl diphosphate + G00009 [EC 2.4.99.18]. Catalysed by dolichyl-diphosphooligosaccharide---protein glycosyltransferase subunit 4 (OST4, K00730); dolichyl-diphosphooligosaccharide---protein glycosyltransferase (STT3, K07151); dolichyl-diphosphooligosaccharide---protein glycosyltransferase subunit 1 (ribophorin I) (RPN1, OST1, K12666); dolichyl-diphosphooligosaccharide---protein glycosyltransferase subunit 2 (ribophorin II) (RPN2, SWP1, K12667); dolichyl-diphosphooligosaccharide---protein glycosyltransferase subunit DAD1/OST2 (DAD1, OST2, K12668); dolichyl-diphosphooligosaccharide---protein glycosyltransferase subunit 3/6 (OST3_6, K12669); dolichyl-diphosphooligosaccharide---protein glycosyltransferase subunit DDOST/WBP1 (DDOST, WBP1, K12670); dolichyl-diphosphooligosaccharide---protein glycosyltransferase subunit 5 (OST5, K12691); dolichyl-diphosphooligosaccharide---protein glycosyltransferase subunit MAGT1/TUSC3 (MAGT1, TUSC3, K19478); oligosaccharyltransferase complex subunit OSTC (OSTC, K26501); transmembrane protein 258 (TMEM258, K26502); dolichyl-diphosphooligosaccharide--protein glycosyltransferase subunit KCP2 (KRTCAP2, KCP2, K28202). Genes: human OST4, STT3B, STT3A, RPN1, RPN2, DAD1, TUSC3, DDOST, MAGT1, OSTC, OSTCP2, TMEM258, KRTCAP2; budding yeast OST4, STT3, OST1, SWP1, OST2, OST6, OST3, WBP1, OST5; Arabidopsis AT3G09455, AT3G12587, AT5G02502, STT3B, STT3A, AT1G76400, AT2G01720, HAP6, ATDAD1, DAD2, DGL1, AT1G11560, AT1G61790, AT4G29870, AT4G29735, AT1G77350.

N-glycan biosynthesis, high-mannose type (module M00074)
1. (Glc)2 (GlcNAc)2 (Man)9 (Asn)1 => (Glc)1 (GlcNAc)2 (Man)9 (Asn)1. Reaction R05980: H2O + G00171 <=> D-Glucose + G00010 [EC 3.2.1.207]. Catalysed by mannosyl-oligosaccharide alpha-1,3-glucosidase (GANAB, K05546). Genes: human GANAB; budding yeast ROT2; Arabidopsis RSW3.
2. (Glc)1 (GlcNAc)2 (Man)9 (Asn)1 => (GlcNAc)2 (Man)9 (Asn)1. Reaction R05981: H2O + G00010 <=> D-Glucose + G00011 [EC 3.2.1.207]. Catalysed by mannosyl-oligosaccharide alpha-1,3-glucosidase (GANAB, K05546). Genes: human GANAB; budding yeast ROT2; Arabidopsis RSW3.
3. (GlcNAc)2 (Man)9 (Asn)1 => (GlcNAc)2 (Man)8 (Asn)1. Reaction R06722: H2O + G00011 <=> D-Mannose + G10694 [EC 3.2.1.209]. Catalysed by endoplasmic reticulum Man9GlcNAc2 1,2-alpha-mannosidase (MAN1B, MNS3, K23741). Genes: human MAN1B1; budding yeast MNS1; Arabidopsis MNS3.
4. (GlcNAc)2 (Man)8 (Asn)1 => (GlcNAc)2 (Man)5 (Asn)1. Reaction R12479: G10694 + 3 H2O <=> G00012 + 3 D-Mannose [EC 3.2.1.113]. Catalysed by mannosyl-oligosaccharide alpha-1,2-mannosidase (MAN1A_C, MNS1_2, K01230). Genes: human MAN1A2, MAN1B1, MAN1A1, MAN1C1; budding yeast MNL2; Arabidopsis MNS1, MNS2.
5. (GlcNAc)2 (Man)5 (Asn)1 => (GlcNAc)2 (Man)9 (Asn)1. Reaction R08599: GDP-D-mannose + G10694 <=> GDP + G01813 [EC 2.4.1.232]. Catalysed by alpha 1,6-mannosyltransferase (OCH1, K05528). Genes: budding yeast OCH1.

Further reactions
* (GlcNAc)2 (Man)5 (Asn)1 => (GlcNAc)3 (Man)5 (Asn)1. Reaction R05983: UDP-N-acetyl-D-glucosamine + G00012 <=> UDP + G00013 [EC 2.4.1.101]. Catalysed by alpha-1,3-mannosyl-glycoprotein beta-1,2-N-acetylglucosaminyltransferase (MGAT1, K00726). Genes: human MGAT1; Arabidopsis CGL1.
* (GlcNAc)3 (Man)5 (Asn)1 => (GlcNAc)3 (Man)3 (Asn)1. Reaction R05984: G00013 + 2 H2O <=> G00014 + 2 alpha-D-Mannose [EC 3.2.1.114]. Catalysed by alpha-mannosidase II (MAN2, K01231). Genes: human MAN2A2, MAN2A1; Arabidopsis GMII.
* (GlcNAc)3 (Man)3 (Asn)1 => (GlcNAc)4 (Man)3 (Asn)1. Reaction R05985: UDP-N-acetyl-D-glucosamine + G00014 <=> UDP + G00015 [EC 2.4.1.143]. Catalysed by alpha-1,6-mannosyl-glycoprotein beta-1,2-N-acetylglucosaminyltransferase (MGAT2, K00736). Genes: human MGAT2; Arabidopsis AT2G05320.
* (GlcNAc)4 (Man)3 (Asn)1 => Core fucose. Reaction R05988: GDP-L-fucose + G00015 <=> GDP + Core fucose [EC 2.4.1.68]. Catalysed by glycoprotein 6-alpha-L-fucosyltransferase (FUT8, K00717). Genes: human FUT8.
* Core fucose => (Gal)2 (GlcNAc)4 (LFuc)1 (Man)3 (Asn)1. Reaction R05989: 2 UDP-D-galactose + Core fucose <=> 2 UDP + G00017 [EC 2.4.1.38]. Catalysed by beta-1,4-galactosyltransferase 1 (B4GALT1, K07966); beta-1,4-galactosyltransferase 2 (B4GALT2, K07967); beta-1,4-galactosyltransferase 3 (B4GALT3, K07968). Genes: human B4GALT1, B4GALT2, B4GALT3.
* (GlcNAc)4 (Man)3 (Asn)1 => (GlcNAc)4 (Man)3 (Xyl)1 (Asn)1. Reaction R06016: UDP-D-xylose + G00015 <=> UDP + G00179 [EC 2.4.2.38]. Catalysed by glycoprotein 2-beta-D-xylosyltransferase (XYLT, K03714). Genes: Arabidopsis XYLT.
* (GlcNAc)4 (Man)3 (Xyl)1 (Asn)1 => (GlcNAc)4 (LFuc)1 (Man)3 (Xyl)1 (Asn)1. Reaction R09318: GDP-L-fucose + G00179 <=> GDP + G13056 [EC 2.4.1.214]. Catalysed by glycoprotein 3-alpha-L-fucosyltransferase (K00753). Genes: Arabidopsis FUT12, FUT11.
* (GlcNAc)3 (Man)3 (Asn)1 => (GlcNAc)3 (LFuc)1 (Man)3 (Asn)1. Reaction R09319: GDP-L-fucose + G00014 <=> GDP + G10770 [EC 2.4.1.68]. Catalysed by glycoprotein 6-alpha-L-fucosyltransferase (FUT8, K00717). Genes: human FUT8.
* (GlcNAc)3 (LFuc)1 (Man)3 (Asn)1 => (Gal)1 (GlcNAc)3 (LFuc)1 (Man)3 (Asn)1. Reaction R09320: UDP-D-galactose + G10770 <=> UDP + G13057 [EC 2.4.1.-]. Catalysed by alpha 1,6-fucoside beta 1,4-galactosyltransferase (GALT-1, K14434).
* (Gal)1 (GlcNAc)3 (LFuc)1 (Man)3 (Asn)1 => (Gal)1 (GlcNAc)2 (LFuc)1 (Man)3 (Asn)1. Reaction R09323: G13057 + H2O <=> N-Acetyl-D-glucosamine + G13058 [EC 3.2.1.52]. Catalysed by hexosaminidase (HEX, K14459). Genes: human HEXD.
* (Gal)1 (GlcNAc)2 (LFuc)1 (Man)3 (Asn)1 => (Gal)1 (GlcNAc)2 (LFuc)2 (Man)3 (Asn)1. Reaction R09324: GDP-L-fucose + G13058 <=> GDP + G13059 [EC 2.4.1.-]. Catalysed by alpha-1,3-fucosyltransferase (FUT-1, FucTC, K14464).
* (GlcNAc)3 (LFuc)1 (Man)3 (Asn)1 => (GlcNAc)3 (LFuc)2 (Man)3. Reaction R11318: GDP-L-fucose + G10770 <=> GDP + G05477 [EC 2.4.1.214]. Catalysed by glycoprotein 3-alpha-L-fucosyltransferase (K00753). Genes: Arabidopsis FUT12, FUT11.
* (GlcNAc)3 (LFuc)2 (Man)3 => (GlcNAc)2 (LFuc)2 (Man)3 (Asn)1. Reaction R11317: G05477 + H2O <=> G10920 + N-Acetyl-D-glucosamine [EC 3.2.1.52]. Catalysed by beta-hexosaminidase Fdl (FDL, K20730).
* Reaction R05970: UDP-N-acetyl-D-glucosamine + N-Acetyl-D-glucosaminyldiphosphodolichol <=> UDP + N,N'-Chitobiosyldiphosphodolichol [EC 2.4.1.141]. Catalysed by beta-1,4-N-acetylglucosaminyltransferase (ALG13, K07432); beta-1,4-N-acetylglucosaminyltransferase (ALG14, K07441). Genes: human ALG13, ALG14; budding yeast ALG13, ALG14; Arabidopsis AT4G16710, AT4G18230.
* Reaction R05972: GDP-D-mannose + N,N'-Chitobiosyldiphosphodolichol <=> GDP + G00003 [EC 2.4.1.142]. Catalysed by beta-1,4-mannosyltransferase (ALG1, K03842). Genes: human ALG1; budding yeast ALG1; Arabidopsis AT1G16570.
* Reaction R05973: GDP-D-mannose + G00003 <=> GDP + G00004 [EC 2.4.1.132]. Catalysed by alpha-1,3/alpha-1,6-mannosyltransferase (ALG2, K03843). Genes: human ALG2; budding yeast ALG2; Arabidopsis AT1G78800.
* Reaction R05987: UDP-N-acetyl-D-glucosamine + G00015 <=> UDP + G00020 [EC 2.4.1.145]. Catalysed by alpha-1,3-mannosylglycoprotein beta-1,4-N-acetylglucosaminyltransferase A/B (MGAT4A_B, K00738). Genes: human MGAT4B, MGAT4A, MGAT4D.
* Reaction R06127: G00005 + GDP-D-mannose <=> G10526 + GDP [EC 2.4.1.131]. Catalysed by alpha-1,2-mannosyltransferase (ALG11, K03844). Genes: human ALG11; budding yeast ALG11; Arabidopsis LEW3.
* Reaction R06128: G10526 + GDP-D-mannose <=> G00006 + GDP [EC 2.4.1.131]. Catalysed by alpha-1,2-mannosyltransferase (ALG11, K03844). Genes: human ALG11; budding yeast ALG11; Arabidopsis LEW3.
* Reaction R06238: GDP-D-mannose + G00004 <=> GDP + G00005 [EC 2.4.1.257]. Catalysed by alpha-1,3/alpha-1,6-mannosyltransferase (ALG2, K03843). Genes: human ALG2; budding yeast ALG2; Arabidopsis AT1G78800.
* Reaction R06258: Dolichyl phosphate D-mannose + G00006 <=> Dolichyl phosphate + G10595 [EC 2.4.1.258]. Catalysed by alpha-1,3-mannosyltransferase (ALG3, K03845). Genes: human ALG3; budding yeast ALG3; Arabidopsis ALG3.
* Reaction R06260: Dolichyl phosphate D-mannose + G10596 <=> Dolichyl phosphate + G10597 [EC 2.4.1.260]. Catalysed by alpha-1,6-mannosyltransferase (ALG12, K03847). Genes: human ALG12; budding yeast ALG12; Arabidopsis ALG12.
* Reaction R06261: Dolichyl phosphate D-mannose + G10597 <=> Dolichyl phosphate + G00007 [EC 2.4.1.261]. Catalysed by alpha-1,2-mannosyltransferase (ALG9, K03846). Genes: human ALG9; budding yeast ALG9; Arabidopsis EBS3.

Interactions and regulation
* MAN1B is linked to MAN1A_C (relation type not given).
* MAN1A_C is linked to MGAT1 (relation type not given).
* MGAT1 is linked to MAN2 (relation type not given).
* MAN2 is linked to MGAT2 (relation type not given).
* MGAT2 is linked to XYLT (relation type not given).
* XYLT is linked to glycoprotein 3-alpha-L-fucosyltransferase (relation type not given).
* glycoprotein 3-alpha-L-fucosyltransferase is linked to GALT1 and HEXA_B (relation type not given).
* GALT1 is linked to FUT13 (relation type not given).
* FUT13 is linked to HEXA_B (relation type not given).

Other orthologs on the map
* N-acetyllactosaminide alpha-2,3-sialyltransferase (sialyltransferase 6) (ST3GAL3, K00781) [EC 2.4.3.6]: human ST3GAL3
* mannan polymerase complexes MNN9 subunit (MNN9, K05529) [EC 2.4.1.232]: budding yeast MNN9
* mannan polymerase I complex VAN1 subunit (VAN1, K05530) [EC 2.4.1.-]: budding yeast VAN1
* mannan polymerase II complex MNN10 subunit (MNN10, K05531) [EC 2.4.1.-]: budding yeast MNN10
* mannan polymerase II complex MNN11 subunit (MNN11, K05532) [EC 2.4.1.-]: budding yeast MNN11
* mannan polymerase II complex ANP1 subunit (ANP1, K05533) [EC 2.4.1.-]: budding yeast ANP1
* mannan polymerase II complex HOC1 subunit (HOC1, K05534) [EC 2.4.1.-]: budding yeast HOC1
* alpha 1,2-mannosyltransferase (MNN2, K05535) [EC 2.4.1.-]: budding yeast MNN2
* alpha 1,2-mannosyltransferase (MNN5, K05536) [EC 2.4.1.-]: budding yeast MNN5
* mannosylphosphate transferase (KTR6, K05537) [EC 2.7.8.-]: budding yeast KTR6
* alpha 1,3-mannosyltransferase (MNN1, K05538) [EC 2.4.1.-]: budding yeast MNN1, MNT4
* beta-1,4-N-acetylgalactosaminyltransferase 3 (B4GALNT3, K09656) [EC 2.4.1.244]: human B4GALNT3
* beta-1,4-N-acetylgalactosaminyltransferase 4 (B4GALNT4, K09657) [EC 2.4.1.244]: human B4GALNT4
* carbohydrate 4-sulfotransferase 8 (CHST8, K09672) [EC 2.8.2.-]: human CHST8
* carbohydrate 4-sulfotransferase 9 (CHST9, K09673) [EC 2.8.2.-]: human CHST9
* hexosaminidase (HEXA_B, K12373) [EC 3.2.1.52]: human HEXA, HEXB
* alpha-1,3-mannosylglycoprotein beta-1,4-N-acetylglucosaminyltransferase C (MGAT4C, K13748) [EC 2.4.1.201, 2.4.1.145]: human MGAT4C
* alpha-1,4-fucosyltransferase (FUT13, FucTC, K14412) [EC 2.4.1.65]
* beta-1,3-galactosyltransferase (GALT1, K14413) [EC 2.4.1.-]

Other compounds on the map
* (GlcNAc)2 (LFuc)1 (Man)3 (Xyl)1 (Asn)1 (G10665)
* (Gal)2 (GlcNAc)4 (LFuc)1 (Man)3 (Neu5Ac)2 (Asn)1 (G10716)
* (GlcNAc)2 (Man)10 (Asn)1 (G10841)
* (GalNAc)2 (GlcNAc)4 (LFuc)1 (Man)3 (Asn)1 (G11000)
* (GlcNAc)2 (Man)13 (Asn)1 (G11040)
* (GalNAc)2 (GlcNAc)4 (LFuc)1 (Man)3 (S)2 (Asn)1 (G11933)
* (Gal)2 (GlcNAc)4 (LFuc)3 (Man)3 (Xyl)1 (Asn)1 (G12617)
* (GlcNAc)2 (Man)15 (Asn)1 (G12625)
* (GlcNAc)2 (Man)15 (Asn)1 (G12626)
* (GlcNAc)2 (Man)19 (Asn)1 (G13047)
* (GlcNAc)2 (Man)23 (Asn)1 (G13048)
* (GlcNAc)2 (Man)24 (P)1 (Asn)1 (G13049)
* (GlcNAc)2 (Man)31 (P)1 (Asn)1 (G13050)
* (Gal)2 (GlcNAc)4 (LFuc)1 (Man)3 (Xyl)1 (Asn)1 (G13055)

Modules
* N-glycosylation by oligosaccharyltransferase (M00072)
* N-glycan biosynthesis, high-mannose type (M00074)

Related pathways
* N-Glycan biosynthesis (map00510)

Cross-references
* GO: 0006487

References
* Munro S. What can yeast tell us about N-linked glycosylation in the Golgi apparatus? FEBS Lett 498:223-7 (2001) doi:10.1016/S0014-5793(01)02488-7
* Dean N. Asparagine-linked glycosylation in the yeast Golgi. Biochim Biophys Acta 1426:309-22 (1999) PMID:9878803
* Herscovics A. Processing glycosidases of Saccharomyces cerevisiae. Biochim Biophys Acta 1426:275-85 (1999) PMID:9878780
* Wang XH et al. MNN6, a member of the KRE2/MNT1 family, is the gene for mannosylphosphate transfer in Saccharomyces cerevisiae. J Biol Chem 272:18117-24 (1997) PMID:9218445
* Rayner JC and Munro S. Identification of the MNN2 and MNN5 mannosyltransferases required for forming and extending the mannose branches of the outer chain mannans of Saccharomyces cerevisiae. J Biol Chem 273:26836-43 (1998) PMID:9756928
* Jungmann J et al. The Saccharomyces cerevisiae protein Mnn10p/Bed1p is a subunit of a Golgi mannosyltransferase complex. J Biol Chem 274:6579-85 (1999) doi:10.1074/jbc.274.10.6579
* Nakanishi-Shindo Y et al. Structure of the N-linked oligosaccharides that show the complete loss of alpha-1,6-polymannose outer chain from och1, och1 mnn1, and och1 mnn1 alg3 mutants of Saccharomyces cerevisiae. J Biol Chem 268:26338-45 (1993) PMID:8253757
* Gomord V et al. Plant-specific glycosylation patterns in the context of therapeutic protein production. Plant Biotechnol J 8:564-87 (2010) doi:10.1111/j.1467-7652.2009.00497.x
* PubMed ids linked to this entry: 10037752, 11412862, 20233335, 8253757, 9756928, 9878780, 9878803, 9218445
